Pathway figure: Proposed scenario of current strategies targeting different traits of dysfunctional mitochondria in Alzheimer disease (AD), including mitochondrial bioenergetics and mitochondrial homeostasis
Paper: Targeting Mitochondria in Alzheimer disease: Rationale and Perspectives. Chiara Lanzillotta, et al. CNS Drugs. ;33(10):957-969. PMC6825561, Figure 1
Possible Homo sapiens genes, matched automatically to the figure's text: APP, ULK1, ULK2, MTOR, SIRT1, TFAM, NRF1

Caption: Proposed scenario of current strategies targeting different traits of dysfunctional mitochondria in Alzheimer disease (AD), including mitochondrial bioenergetics and mitochondrial homeostasis. In the right part, therapeutic candidates that target glucose metabolism and/or the electron transport chain (ETC) are reported in red. J147 targets α- F1 subunit of ATP synthase (ATP5A) modulating its activity. Insulin rescues insulin resistance occurring in AD and improves glucose utilization. Thiamet G is a potent and specific inhibitor of OGA, an enzyme that controls GlcNAc cycling. Reduced GlcNAc levels are associated with reduced glucose uptake and result in altered mitochondria function. Vitamin C, MitoQ and a lipoic acid are antioxidant therapeutic candidates, used as beneficial supplements for AD patients. DNP (2,4-dinitrophenol) is a pharmacological uncoupler targeting UCPs present in the mitochondrial inner membrane. In the left part of the figure, therapeutic candidates targeting mitochondrial homeostasis that involves mitophagy and mitochondrial biogenesis, are shown in red. Resveratrol activates mitochondrial biogenesis by induction of SIRT1 or inhibition of cAMP phosphodiesterases. Metformin (Met) reduces ETC complex I activity, ultimately resulting in reduced ATP synthesis. Rapamycin is a potent and selective mTOR inhibitor able to regulate mitophagy. Latrepiridine and nicotinamide are both regulators of the autophagy pathway.
